Organism: Saccharomyces cerevisiae S288C
Source: Saccharomyces Genome Database

Repressed targets (1):
- NUP2 (YLR335W), nucleoporin NUP2

Regulator: UBC9
Regulator gene: YDL064W, E2 SUMO-conjugating protein UBC9
